Annexin A1 (gene ANXA1, UniProt P46193, BMDBP01318)

Organism: Bos taurus
Type: enzyme
General function: Involved in calcium ion binding
Specific function: Plays important roles in the innate immune response as effector of glucocorticoid-mediated responses and regulator of the inflammatory process. Has anti-inflammatory activity. Plays a role in glucocorticoid-mediated down-regulation of the early phase of the inflammatory response. Promotes resolution of inflammation and wound healing (By similarity). Functions at least in part by activating the formyl peptide receptors and downstream signaling cascades. Promotes chemotaxis of granulocytes and monocytes via activation of the formyl peptide receptors (By similarity). Contributes to the adaptive immune response by enhancing signaling cascades that are triggered by T-cell activation, regulates differentiation and proliferation of activated T-cells. Promotes the differentiation of T-cells into Th1 cells and negatively regulates differentiation into Th2 cells (By similarity). Has no effect on unstimulated T-cells. Promotes rearrangement of the actin cytoskeleton, cell polarization and cell migration. Negatively regulates hormone exocytosis via activation of the formyl peptide receptors and reorganization of the actin cytoskeleton (By similarity). Has high affinity for Ca(2+) and can bind up to eight Ca(2+) ions (By similarity). Displays Ca(2+)-dependent binding to phospholipid membranes (By similarity). Plays a role in the formation of phagocytic cups and phagosomes. Plays a role in phagocytosis by mediating the Ca(2+)-dependent interaction between phagosomes and the actin cytoskeleton (By similarity).

Associated metabolites
Calcium